Curated chemical-gene interactions, Comparative Toxicogenomics Database
Organism: Bos taurus

The compound results in decreased activity of protein:
- GRK1, GRK2 (PMID 26032411)

Interactions in context:
- the compound binds to and results in decreased activity of GRK5 protein (PMID 26032411)

Compound: CCG215022 (MeSH C000602816)
